MNXR120915: reaction in the MetaNetX namespace

Reaction: diphosphate (MNXM11) + 12-ethyl-8-isobutylbacteriochlorophyll d (MNXM165524) + H(+) (MNXM1) = (2E,6E)-farnesyl diphosphate (MNXM1363833) + 12-Ethyl-8-isobutylbacteriochlorophyllide d (MNXM163108)
Mass and charge balanced.
EC numbers: 2.5.1.bl

The same reaction in each source database:
- MetaCyc RXN-17440: 12-ethyl-8-isobutylbacteriochlorophyllide d + (2E,6E)-farnesyl diphosphate + H+ => 12-ethyl-8-isobutylbacteriochlorophyll d + diphosphate
